Guyton Model: thirst_drinking_and_salt_appetite (CellML model, repository biosimulations/biosimulations-physiome)

Publication: PMID 4334846

This is a CellML 1.1 version of the Thirst, Drinking, and Salt Appetite Module of the Guyton Circulation model. To run, click on "Solve using OpenCell" and all dependent files and components will be imported. To run offline, please download all files from the workspace into the same directory and open "thirst_parent.cellml" in OpenCell.
This CellML model has been validated. Due to the differences between procedural code (in this case C-code) and declarative languages (CellML), some aspects of the original model were not able to be encapsulated by the CellML model (such as the damping of variables). This may affect the transient behaviour of the model, however the steady-state behaviour would remain the same. The equations in this file and the steady-state output from the model conform to the results from the MODSIM program.
Arthur Guyton (1919-2003) was an American physiologist who became famous for his 1950s experiments in which he studied the physiology of cardiac output and its relationship with the peripheral circulation. The results of these experiments challenged the conventional wisdom that it was the heart itself that controlled cardiac output. Instead Guyton demonstrated that it was the need of the body tissues for oxygen which was the real regulator of cardiac output. The "Guyton Curves" describe the relationship between right atrial pressures and cardiac output, and they form a foundation for understanding the physiology of circulation.
The Guyton model of fluid, electrolyte, and circulatory regulation is an extensive mathematical model of human circulatory physiology, capable of simulating a variety of experimental conditions, and contains a number of linked subsystems relating to circulation and its neuroendocrine control.
This is a CellML translation of the Guyton model of the regulation of the circulatory system. The complete model consists of separate modules each of which characterise a separate physiological subsystems. The Circulation Dynamics is the primary system, to which other modules/blocks are connected. The other modules characterise the dynamics of the kidney, electrolytes and cell water, thirst and drinking, hormone regulation, autonomic regulation, cardiovascular system etc, and these feedback on the central circulation model. The CellML code in these modules is based on the C code from the programme C-MODSIM created by Dr Jean-Pierre Montani.
This particular CellML model describes the mechanisms underlying salt appetite and thirst. The salt appetite is considered in this model to be related to the adequacy of body metabolism, as measured by the PO2 level in the non-muscle tissue cells (POT). Also when the concentration of angiotensin increases (ANM), this too increases salt intake. For instance in circulatory shock, when the adequacy of metabolism falls, the person develops a salt appetite. Due to a lack of information, no control function of salt concentration per se has been assumed, merely that when the body salt falls, circulatory effectiveness falls, angiotensin increases, and a salt appetite develops. Regarding thirst, three separate factors are assumed to drive the thirst mechanism: first, the concentration of antidiuretic hormone, which in turn is driven by changes in electrolyte composition (as detailed in another model); second, the effect of angiotensin on thirst, and; thirdly, the effect of the salt appetite stimulation on thirst.
There are several publications referring to the Guyton model. One of these papers is cited below:
Circulation: Overall Regulation, A.C. Guyton, T.G. Coleman, and H.J. Granger, 1972, Annual Review of Physiology , 34, 13-44. PubMed ID: 4334846

Component input_values
  values: ADHC = 1, ANM = 0.987545, POT = 35.1148 mmHg